Organism: Homo sapiens

Regulation collected from pathway and interaction resources:
- FOXP3 (Forkhead box protein P3) regulates transcription of [this gene product] [HTRIdb; PMID 20554955]

Intercellular roles and location: ecm, extracellular, intracellular, transmembrane

Target: MAN2B1
Identifier: O00754
Protein name: Lysosomal alpha-mannosidase